MNXR149630: biochanin A,[reduced NADPH---hemoprotein reductase]:oxygen oxidoreductase (2'-hydroxylating)

Reaction: biochanin A + [Reduced NADPH---hemoprotein reductase] + O2 = 2'-hydroxybiochanin A + [Oxidized NADPH---hemoprotein reductase] + H2O
Not balanced or not checked.
Compounds:
- biochanin A (MNXM1728; chebi:58194), C16H11O5, charge -1, SMILES COC1=CC=C(C2=COC3=C(C2=O)C(O)=CC([O-])=C3)C=C1
- [Reduced NADPH---hemoprotein reductase] (MNXM728239; keggC:C03024)
- O2 (MNXM735438; chebi:15379), O2, charge 0, SMILES O=O
- 2'-hydroxybiochanin A (MNXM6661; chebi:31064), C16H12O6, charge 0, SMILES COC1=CC(O)=C(C2=COC3=CC(O)=CC(O)=C3C2=O)C=C1
- [Oxidized NADPH---hemoprotein reductase] (MNXM729103; keggC:C03161)
- H2O (WATER; mnx:WATER), H2O, charge 0, SMILES [H]O[H]
EC numbers: 1.14.14.90 (isoflavone 2'-hydroxylase)

The same reaction in each source database:
- KEGG R06561 (biochanin A,[reduced NADPH---hemoprotein reductase]:oxygen oxidoreductase (2'-hydroxylating)): Biochanin A + [Reduced NADPH---hemoprotein reductase] + Oxygen <=> 2'-Hydroxybiochanin A + [Oxidized NADPH---hemoprotein reductase] + H2O
